PCGF6 (Homo sapiens): relations recorded in Comparative Toxicogenomics Database

PCGF6 is affected by FR900359 [PMID 37730182]; Gold [PMID 25523186]; all-trans-retinoic acid [PMID 33167477]; cisplatin [PMID 27594783]; coumarin [PMID 35688186]; dicrotophos [PMID 28302478]; hydroquinone O-beta-D-glucopyranoside [PMID 17103032]; methyl methanesulfonate [PMID 23649840]; quercetin [PMID 35688186]; silicon dioxide [PMID 25895662]; sodium arsenite [PMID 34032870].